A biochemical reaction

[Equation]
Cyanidin 3-O-glucoside + UDP-D-xylose <=> Cyanidin 3-O-beta-D-sambubioside + UDP

[Compounds]
UDP (C00015, C9H14N2O12P2)
UDP-D-xylose (C00190, C14H22N2O16P2)
Cyanidin 3-O-glucoside (C08604, C21H21O11)
Cyanidin 3-O-beta-D-sambubioside (C20490, C26H29O15)

[Substrate-product pairs]
UDP / UDP-D-xylose (RC00005)
Cyanidin 3-O-glucoside / Cyanidin 3-O-beta-D-sambubioside (RC00049)

[Pathways]
Anthocyanin biosynthesis (map00942)

This reaction is UDP-alpha-D-xylose:cyanidin-3-O-beta-D-glucoside 2'''-O-xylosyltransferase.
KEGG reaction R10291

[Enzymes]
anthocyanidin 3-O-glucoside 2'''-O-xylosyltransferase (EC 2.4.2.51)

[Orthologs]
anthocyanidin 3-O-glucoside 2'''-O-xylosyltransferase (UGT79B1, K17193): Arabidopsis UF3GT
